Aldehyde dehydrogenase family 3 member B2 (gene ALDH3B2, UniProt P48448, HMDBP00541, locus 11q13); also called Aldehyde dehydrogenase 8

Organism: Homo sapiens
EC: 1.2.1.3, 1.2.1.48
General function: Involved in oxidoreductase activity
Domains: Aldedh (PF00171)

Reactions
An aldehyde + NAD(P)(+) + Water = a carboxylate + NAD(P)H (experimental data)
reaction R00711 (experimental data)
reaction R00904 (experimental data)
reaction R02536 (experimental data)
reaction R02537 (experimental data)
reaction R02695 (experimental data)
reaction R02697 (experimental data)
reaction R03300 (experimental data)
reaction R03302 (experimental data)
reaction R04882 (experimental data)
reaction R04883 (experimental data)
reaction R04888 (experimental data)
reaction R04889 (experimental data)
reaction R04891 (experimental data)
reaction R04892 (experimental data)
reaction R04996 (experimental data)
reaction R07104 (experimental data)
reaction R08282 (experimental data)
reaction R08283 (experimental data)
reaction R08307 (experimental data)

Associated metabolites
NAD; p-Hydroxyphenylacetic acid; Acetic acid; Homovanillic acid; Phenylacetic acid; NADP; NADPH; Vanillylmandelic acid; Acetaldehyde; 3,4-Dihydroxybenzeneacetic acid; NADH; Water; Methylimidazoleacetic acid; 3,4-Dihydroxyphenylacetaldehyde; 3-Methoxy-4-hydroxyphenylglycolaldehyde; Methylimidazole acetaldehyde; Homovanillin; Phenylacetaldehyde; 3,4-Dihydroxymandelaldehyde; Hydrogen Ion; 3-Aminopropionaldehyde; beta-Alanine; 4-Hydroxyphenylacetaldehyde; 3,4-Dihydroxymandelic acid; Chloral hydrate; Trichloroacetic acid; Aldophosphamide; Carboxyphosphamide; 3-Carbamoyl-2-phenylpropionaldehyde; 3-Carbamoyl-2-phenylpropionic acid

Pathways
beta-Alanine metabolism (map00410); Chemical carcinogenesis - DNA adducts (map05204); Drug metabolism - cytochrome P450 (map00982); ethanol degradation; Glycolysis / Gluconeogenesis (map00010); Histidine metabolism (map00340); Metabolism of xenobiotics by cytochrome P450 (map00980); Phenylalanine metabolism (map00360); Tyrosine metabolism (map00350)

Gene Ontology
Biological process: lipid metabolic process; cellular aldehyde metabolic process; alcohol metabolic process; ethanol catabolic process
Function: oxidoreductase activity; catalytic activity; aldehyde dehydrogenase [nad(p)+] activity; oxidoreductase activity, acting on the aldehyde or oxo group of donors, nad or nadp as acceptor; oxidoreductase activity, acting on the aldehyde or oxo group of donors
Molecular function: aldehyde dehydrogenase [NAD(P)+] activity; 3-chloroallyl aldehyde dehydrogenase activity
Process: oxidation reduction; cellular aldehyde metabolic process; cellular metabolic process; metabolic process

References
PMID 14702039, PMID 15489334, PMID 16554811, PMID 7484374, PMID 8890755